Pathway figure: IL-33 signaling pathway
Paper: IL-33 Signaling in Lung Injury. Jing Chang, et al. Transl Perioper Pain Med. ;1(2):24-32. PMC4985245, F1
Possible Homo sapiens genes, matched automatically to the figure's text: IL33, MYD88, IRAK4, IRAK3, IRAK2, TRAF6
Possible Mus musculus genes, matched automatically to the figure's text: Myd88, Irak4, Irak3, Irak2, Traf6

Caption: IL-33 signaling pathway. IL-33 first binds to a receptor complex, which is composed of ST2L and IL-1RAP. Signaling is induced through the cytoplasmic Toll-inter-leukin receptor domain and leads to the recruitment of MyD88; IRAK4 is then recruited to MyD88, followed by interaction between IRAK1, IRAK2, and/or IRAK3 to form a complex known as the myddosome. This myddosome then interacts with TRAF6 and further activates the transcription factors NF-κB or MAPK.
